Stage-specific expression of individual genes in Ras and Wnt pathway orchestrate cardiogenesis
Transcriptional atlas of cardiogenesis maps congenital heart disease interactome. Xing Li, et al. Physiol Genomics. 2014 Jul 1;46(13):482-495. PMC4080280, F4

Stage-specific expression of individual genes in Ras and Wnt pathway orchestrate cardiogenesis. Gene expression profiles in LV samples were mapped to mouse pluripotent stem cell pathways. Each gene is represented by a rectangular box that is divided into 9 subrectangles corresponding to 9 time points with ESC (R1) at the left and adult heart at the right of the box. Gene expression data are mapped to gene boxes with low expression in green and high expression in red. A gene with a white box indicates that it is not in the top differential list. Gene expression in RV shows similar results.

Candidate Homo sapiens genes, from OCR of the figure and alias matching: LIF, PI3, FGL2, EGF, BMPR2, LRP6, BMPR1A, ACTR2, PDGFRB, SMAD1, PTEN, GAB1, MDM2, PTPN11, GRB2, SOST, PIK3CD, IKBKG, STAT3, ARRB1, ERAS, GSK3B, APC, JUN, MAP2K3, MAP2K5, MAP2K6, MAPK4, MAPK6, FOS, MAPK7, MAPK12, CTNNB1, SOX2, TEF, NANOG
